Stat5a (MGI:MGI:103036)
Organism: Mus musculus
Type: Gene Ontology causal activity model

Annotated activities:
- Stat5a has DNA binding; occurs in epithelial cell; occurs in mammary gland [direct assay: PMID 12388746]
- Stat5a has DNA binding [direct assay: PMID 12388746]
- Stat5a has RNA polymerase II cis-regulatory region sequence-specific DNA binding; input Gata3 [direct assay: PMID 19666510]
- Stat5a acts causally upstream of or within positive regulation of transcription by RNA polymerase II [genetic interaction, mutant phenotype: PMID 10485657, PMID 10652277, PMID 9630227]
- Stat5a acts causally upstream of or within positive regulation of natural killer cell mediated cytotoxicity [mutant phenotype: PMID 9841920]
- Stat5a acts causally upstream of or within epithelial cell differentiation involved in prostate gland development (occurs in prostate epithelium; results in acquisition of features of epithelial cell) [mutant phenotype: PMID 10908145]
- Stat5a acts causally upstream of or within cellular response to granulocyte macrophage colony-stimulating factor stimulus [direct assay: PMID 23610142]
- Stat5a acts causally upstream of or within negative regulation of apoptotic process [genetic interaction: PMID 10652277]
- Stat5a acts causally upstream of or within positive regulation of transcription by RNA polymerase II (input Gata3) [direct assay: PMID 19666510]
- Stat5a acts causally upstream of or within positive regulation of inflammatory response [genetic interaction: PMID 10652277]
- Stat5a acts causally upstream of or within positive regulation of lymphocyte differentiation [genetic interaction: PMID 15294943]
- Stat5a acts causally upstream of or within positive regulation of mitotic cell cycle [genetic interaction: PMID 10072077]
- Stat5a acts causally upstream of or within regulation of steroid metabolic process [genetic interaction: PMID 15471942]
- Stat5a acts causally upstream of or within lactation [mutant phenotype: PMID 11706048]
- Stat5a acts causally upstream of or within development of animal secondary female sexual characteristics [mutant phenotype: PMID 9630227]
- Stat5a acts causally upstream of or within positive regulation of activated T cell proliferation [genetic interaction: PMID 10485657]
- Stat5a acts causally upstream of or within positive regulation of mast cell differentiation [mutant phenotype: PMID 15947484]
- Stat5a acts causally upstream of or within regulation of cell adhesion [mutant phenotype: PMID 11706048]
- Stat5a acts causally upstream of or within positive regulation of multicellular organism growth [genetic interaction: PMID 9630227]
- Stat5a acts causally upstream of or within prostate gland epithelium morphogenesis [mutant phenotype: PMID 10908145]
- Stat5a acts causally upstream of or within response to peptide hormone [direct assay: PMID 12388746]
- Stat5a acts causally upstream of or within positive regulation of B cell differentiation [genetic interaction: PMID 10979977]
- Stat5a acts causally upstream of or within positive regulation of interleukin-2 production [genetic interaction: PMID 10072077]
- Stat5a acts causally upstream of or within negative regulation of erythrocyte differentiation (occurs in spleen) [genetic interaction: PMID 10072077]
- Stat5a acts causally upstream of or within luteinization [genetic interaction: PMID 9630227]
- Stat5a acts causally upstream of or within cellular response to cytokine stimulus [sequence orthology: PMID 19414010]
- Stat5a acts causally upstream of or within regulation of epithelial cell differentiation [mutant phenotype: PMID 11706048]
- Stat5a acts causally upstream of or within lipid storage (occurs in abdominal fat pad) [genetic interaction: PMID 9630227]
- Stat5a acts causally upstream of or within positive regulation of gamma-delta T cell differentiation [genetic interaction: PMID 15294943]
- Stat5a acts causally upstream of or within regulation of transcription by RNA polymerase II (input Tcrg) [genetic interaction: PMID 15294943]
- Stat5a acts causally upstream of or within mammary gland development (results in development of mammary gland) [mutant phenotype: PMID 9630227]
- Stat5a acts causally upstream of or within peptidyl-tyrosine phosphorylation [direct assay: PMID 12388746]
- Stat5a acts causally upstream of or within positive regulation of natural killer cell differentiation [mutant phenotype: PMID 9841920]
- Stat5a acts causally upstream of or within T cell differentiation in thymus (occurs in thymus; results in acquisition of features of T cell) [genetic interaction: PMID 15294943]
- Stat5a acts causally upstream of or within positive regulation of mast cell proliferation [mutant phenotype: PMID 15947484]
- Stat5a acts causally upstream of or within cytokine-mediated signaling pathway (occurs in T cell) [direct assay: PMID 10485657]
- Stat5a acts causally upstream of or within obsolete cellular response to organic cyclic compound [sequence orthology: PMID 19414010]
- Stat5a acts causally upstream of or within reelin-mediated signaling pathway [sequence orthology: PMID 29581031]
- Stat5a acts causally upstream of or within T cell homeostasis (acts on population of T cell) [genetic interaction: PMID 10072077]
- Stat5a acts causally upstream of or within mammary gland epithelium development (results in development of mammary gland epithelium) [mutant phenotype: PMID 12040017]
- Stat5a acts causally upstream of or within natural killer cell differentiation [genetic interaction: PMID 10072077]
- Stat5a acts causally upstream of or within development of animal secondary male sexual characteristics [mutant phenotype: PMID 9630227]
- Stat5a acts causally upstream of or within regulation of transcription by RNA polymerase II (input Ecm1) [direct assay: PMID 21217760]
- Stat5a acts causally upstream of or within regulation of transcription by RNA polymerase II (input Klf2) [direct assay: PMID 21217760]
- Stat5a acts causally upstream of or within positive regulation of cell population proliferation [genetic interaction: PMID 10652277]
- Stat5a acts causally upstream of or within negative regulation of mast cell apoptotic process [mutant phenotype: PMID 15947484]
- Stat5a acts causally upstream of or within cell surface receptor signaling pathway via JAK-STAT (occurs in T cell) [direct assay: PMID 10485657]
- Stat5a acts causally upstream of or within Peyer's patch development (results in development of Peyer's patch) [genetic interaction: PMID 15294943]
- Stat5a acts causally upstream of or within female pregnancy [genetic interaction: PMID 15471942]
- Stat5a has protein binding; input Cpap [physical interaction: PMID 12198240]
- Stat5a has protein binding; input Prlr [physical interaction: PMID 20075866]
- Stat5a has protein binding; input Pecam1 [physical interaction: PMID 11254359]
- Stat5a has protein binding; input Agap2 [physical interaction: PMID 20075866]
Other statements:
- Stat5a (located in cytoplasm (part of mammary gland)) [direct assay: PMID 11254359]
- Stat5a (located in cytoplasm) [direct assay: PMID 14522949]